FCER1G: innate immunity interactions
Curated in InnateDB. Organism: Homo sapiens.

- FCER1A directly interacts with FCER1G (direct interaction). anti bait coimmunoprecipitation, PMID 15642744
- FCER1A directly interacts with FCER1G (direct interaction). anti tag coimmunoprecipitation, PMID 15845448
- FCER1A physically associates with FCER1G (physical association). anti bait coimmunoprecipitation, mast cell, lymphoma cell line, PMID 17359395; anti bait coimmunoprecipitation, b-cell lymphoma cell line, PMID 15096494
- FCER1A, MS4A2 and FCER1G forms a complex (complex assembly). anti bait coimmunoprecipitation, PMID 15642744
- FCER1G forms a dimer (direct interaction). comigration in non denaturing gel electrophoresis, PMID 15642744
- FCER1G physically associates with CD3E (physical association). anti bait coimmunoprecipitation, T cell, peripheral blood mononuclear cells, PMID 11352243
- FCER1G physically associates with SYK (physical association). anti bait coimmunoprecipitation, T cell, peripheral blood mononuclear cells, PMID 11352243
- KIR2DL4 physically associates with FCER1G (physical association; KIR2DL4 DNA). anti tag coimmunoprecipitation, B cell, Burkitt lymphoma cell line, PMID 18292514; anti bait coimmunoprecipitation, natural killer cell, PMID 15778339
- MS4A2 physically associates with FceRI proteins (physical association). coimmunoprecipitation, basophilic leukemia cell line, PMID 9379041
- NCR1 physically associates with FCER1G (physical association). anti bait coimmunoprecipitation, natural killer cell, PMID 15778339
- PTPN11 dephosphorylates FCER1G (dephosphorylation reaction; PTPN11 as enzyme, FCER1G as enzyme target). phosphatase assay, basophilic leukemia cell line, PMID 9379041
- PTPN6 dephosphorylates FCER1G (dephosphorylation reaction; PTPN6 as enzyme, FCER1G as enzyme target). phosphatase assay, basophilic leukemia cell line, PMID 9379041
- SYK directly interacts with FCER1G (direct interaction). far western blotting, basophilic leukemia cell line, PMID 8071371
- SYK physically associates with FCER1G (physical association). pull down, basophilic leukemia cell line, PMID 8071371